LKB1 signaling events
Signed pathway graph from NCI-PID. Organism: Homo sapiens.

- STK11 activates or gives rise to (+) SMARCD3; ETV4
- ETV4 promotes (+) degradation (process)
- SMARCD3 promotes (+) chromatin remodeling (process)
- AMPKK1-AMPKK2 activates or gives rise to (+) AMPKK1-AMPKK2-active
- LKB1/ER alpha is a complex of ESR1, STK11
- LKB1/ER alpha activates transcription of (+) MYC; CTSD; PSEN2
- GSK3B activates or gives rise to (+) TSC1/TSC2
- LKB1/CDC37/HSP90 is a complex of HSP90AA1, CDC37, STK11
- LKB1/CDC37/HSP90 suppresses (-) degradation (process)
- PRKACA activates or gives rise to (+) LKB1/MO25/STRADA-STRADB
- LIP1/LKB1/SMAD4 is a complex of SMAD4, STK11, STK11IP
- LKB1/MO25/STRADA-STRADB is a complex of STRADA-STRADB, CAB39, STK11
- LKB1/MO25/STRADA-STRADB activates or gives rise to (+) AMPKK1-AMPKK2-active; MARK4; SIK1; BRSK2; MARK2; BRSK1; LKB1/MO25/STRADA-STRADB; SIK2; MST4; KIAA0999
- LKB1/MO25/STRADA-STRADB promotes (+) Wnt receptor signaling pathway (process); establishment of cell polarity (process)
- SIK3/14-3-3 family is a complex of 14-3-3 family, KIAA0999
- SIK3/14-3-3 family activates or gives rise to (+) CRTC2
- MST4 activates or gives rise to (+) EZR
- EZR promotes (+) establishment of cell polarity (process)
- SIK2 activates or gives rise to (+) CRTC2
- BRSK1 activates or gives rise to (+) MAPT; MAP2
- BRSK1 promotes (+) establishment of cell polarity (process)
- MARK2 activates or gives rise to (+) MAP2; MAPT
- MARK2 promotes (+) establishment of cell polarity (process)
- BRSK2 activates or gives rise to (+) MAPT; MAP2
- BRSK2 promotes (+) establishment of cell polarity (process)
- MAP2 suppresses (-) tubulin complex assembly (process)
- MAPT promotes (+) proteasomal ubiquitin-dependent protein catabolic process (process)
- MAPT suppresses (-) tubulin complex assembly (process)
- SIK1 activates or gives rise to (+) TP53
- SIK1/14-3-3 family is a complex of 14-3-3 family, SIK1
- SIK1/14-3-3 family activates or gives rise to (+) CRTC2
- CRTC2 suppresses (-) positive regulation of CREB transcription factor activity (process)
- TP53 promotes (+) anoikis (process)
- cellular response to nutrient levels activates or gives rise to (+) AMPKK1-AMPKK2-active
- AMPKK1-AMPKK2-active activates or gives rise to (+) mTORC1 complex; TSC1/TSC2; CREB1
- AMPKK1-AMPKK2-active promotes (+) ATP biosynthetic process (process)
- AMPKK1-AMPKK2-active suppresses (-) ATP metabolic process (process)
- TSC1/TSC2 activates or gives rise to (+) TSC1/TSC2
- mTORC1 complex activates or gives rise to (+) mTORC1 complex
- mTORC1 complex/14-3-3 family is a complex of 14-3-3 family, mTORC1 complex

Genes (30): BRSK1, BRSK2, CAB39, CDC37, CREB1, CRTC2, CTSD, ESR1, ETV4, EZR, GSK3B, HSP90AA1, MAP2, MAPT, MARK2, MARK4, MYC, PRKACA, PSEN2, SIK1, SIK2, SIK3, SMAD4, SMARCD3, STK11, STK11IP, STK26, TP53, TSC1, TSC2